aspartate transaminase (Aspartate aminotransferase, aspC, UniProt P00509)

Organism: Escherichia coli K-12
EC: 2.6.1.1
Copies in the complex: 2

Reactions catalysed:
L-Aspartic acid + Oxoglutaric acid => Oxalacetic acid + L-Glutamic acid
L-Glutamic acid + Oxalacetic acid => L-Aspartic acid + Oxoglutaric acid
Cysteic acid + Oxoglutaric acid <=> L-Glutamic acid + 3-Sulfopyruvic acid
Oxoglutaric acid + L-Cysteine => L-Glutamic acid + 3-Mercaptopyruvic acid

Function:
Involved in transferase activity. L-aspartate + 2-oxoglutarate = oxaloacetate + L-glutamate.